Nicardipine
Mus musculus, Comparative Toxicogenomics Database, MeSH D009529

Nicardipine results in decreased secretion of protein:
- Il4, Il5 (PMID 16533816)

Interactions in context:
- [Nicardipine results in decreased uptake of Calcium] which results in decreased activity of ACO2 protein (PMID 12548706)
